OPN1LW: pathway-derived functional interactions
Reactome functional interaction network. Organism: Homo sapiens.

- OPN1LW acts on [catalysis, same complex, shared input] GNAT1, GNAT2, GNB1, GNG2.
- OPN1LW acts on and is acted on by [catalysis, shared input] OPN1SW, RHO.
- OPN1LW is functionally linked, without direction, to [same reaction] OPN1MW3.